poly d(I-C)
Mus musculus, Comparative Toxicogenomics Database, MeSH C031156

Poly d(I-C) results in increased phosphorylation of protein:
- Irf3, Nfkb1, Rela (PMID 21138416)

Interactions in context:
- MRT67307 inhibits the reaction [poly d(I-C) results in increased phosphorylation of IRF3 protein] (PMID 21138416)
- MRT67307 promotes the reaction [poly d(I-C) results in increased phosphorylation of NFKB1 protein] (PMID 21138416)
- MRT67307 promotes the reaction [poly d(I-C) results in increased phosphorylation of RELA protein] (PMID 21138416)
- MRT67307 promotes the reaction [poly d(I-C) results in increased activity of and results in increased phosphorylation of TBK1 protein] (PMID 21138416)
- poly d(I-C) results in increased activity of and results in increased phosphorylation of TBK1 protein (PMID 21138416)
